Main mechanism of F
The dysbiosis signature of Fusobacterium nucleatum in colorectal cancer-cause or consequences? A systematic review. Maryam Ranjbar, et al. Cancer Cell Int. 2021;21:194. PMC8025348, Fig. 2

The main mechanism of F. nucleatum pathogenesis in CRC is illustrated. The adhesion and invasion of FadA from F. nucleatum to epithelialand endothelial cells of human in pathway 1 can be observed while levels of inflammatory cytokine (IL-6, IL-8,IL-10, IL-18, TNF-α, and NF- κB) grow in a proinflammatory microenvironment which in turn leads to colorectal tumor progression; FadA interaction with E-cadherin in pathway 2 in epithelial cells leads to activating of β-catenin signaling, increasing NF-κB inflammatory gene expression and enhancing tumor cell proliferation. F.nucleatum-infected cells, on the other hand, enhance miRNA expression by Toll-like receptor activation and therefore miRNA release development. F.nucleatum in pathways 3 and 4 reduces the activity of human T cells in a micro-suppressor of the tumor immune system. The interaction between Fap2 from F.nucleatum and the human inhibitor receptor TIGIT in pathway 5 leads to the death of lymphocyte cells of human, resulting in a microenvironment of immunosuppression that increases the progression of CRC

Possible Homo sapiens genes, matched automatically to the figure's text: TIGIT, TLR4, CTNNB1, IL1B, EGR1, TNF, H1-7, CDH1
